RHEA:13445: pantetheine hydrolase

Enzyme classification: EC 3.5.1.92, pantetheine hydrolase
Equation: (R)-pantetheine + H2O = cysteamine + (R)-pantothenate
Left side:
- (R)-pantetheine [pantetheine]: CHEBI:16753; formula C11H22N2O4S, charge 0; SMILES CC(C)(CO)[C@@H](O)C(=O)NCCC(=O)NCCS
- H2O [water]: CHEBI:15377; formula H2O, charge 0; SMILES O
Right side:
- cysteamine [cysteaminium]: CHEBI:58029; formula C2H8NS, charge 1; SMILES [NH3+]CCS
- (R)-pantothenate: CHEBI:29032; formula C9H16NO5, charge -1; SMILES CC(C)(CO)[C@@H](O)C(=O)NCCC(=O)[O-]
Reaction SMILES (left to right): CC(C)(CO)[C@@H](O)C(=O)NCCC(=O)NCCS.[H]O[H]>>[NH3+]CCS.CC(C)(CO)[C@@H](O)C(=O)NCCC(=O)[O-]
Status: approved, chemically balanced.
Gene Ontology function: GO:0017159 pantetheine hydrolase activity
Cross-references: Reactome R-HSA-8938300.3; MetaCyc 3.5.1.92-RXN; KEGG R02973

Enzymes curated in Swiss-Prot (6 proteins, 5 organisms):
- Homo sapiens (Human): VNN1, Pantetheinase (O95497; experimental; PMID:11491533, PMID:25478849); VNN2, Pantetheine hydrolase VNN2 (O95498; physiological direction left-to-right; experimental; PMID:11491533)
- Mus musculus (Mouse): Vnn1, Pantetheinase (Q9Z0K8; experimental; PMID:11042271)
- Sus scrofa (Pig): VNN1, Pantetheinase (Q9BDJ5; experimental; PMID:10567687)
- Bos taurus (Bovine): VNN1, Pantetheinase (Q58CQ9; by similarity)
- Canis lupus familiaris (Dog) (Canis familiaris): VNN1, Pantetheinase (Q9TSX8; by similarity)

Literature: PMID:10567687, PMID:11491533, PMID:11042271
